References for The DUF481 Putative Beta Barrel Porin (DUF481) Family (TC 1.B.75)

Stancik, L.M., D.M. Stancik, B. Schmidt, D.M. Barnhart, Y.N. Yoncheva, and J.L. Slonczewski. (2002). pH-dependent expression of periplasmic proteins and amino acid catabolism in Escherichia coli. J. Bacteriol. 184: 4246-4258.